TPP regulon
Methylobacillus flagellatus KT, RegPrecise 3

Biological process: Thiamine biosynthesis
Effector: Thiamine pyrophosphate
Regulator family: RF00059
Regulog: TPP - Various betaproteobacteria
Regulator type: RNA regulatory element
Size: 3 genes in 3 operons
Method: comparative genomics reconstruction; positions are relative to the first gene's start codon

Regulated operons:
- Mfla_1786. Element: ACCTAACCTAGGGGA... at -150 (score 62.9). Genes: Mfla_1786: predicted thaimine salvage transporter, Na+/solute symporter PutP family.
- omp_thi. Element: CGCCACGCTAGGGGT... at -171 (score 58.1). Genes: omp_thi (Mfla_1993): Predicted thiamin-specific outer membrane transporter, TonB-dependent.
- thiC. Element: CTTCCATCGCTAGGG... at -181 (score 62.6). Genes: thiC (Mfla_2530): Thiamin biosynthesis protein ThiC.
